MNXR149306: glutharedoxin:arsenate oxidoreductase

Reaction: arsenite(3-) (MNXM1092581) + glutaredoxin disulfide (MNXM163397) = arsenate (MNXM1137656) + glutaredoxin (MNXM2524)
Not balanced or not checked.
Compounds:
- arsenite(3-) (MNXM1092581; chebi:29866), AsO3, charge -3, SMILES [O-][As]([O-])[O-]
- glutaredoxin disulfide (MNXM163397; chebi:48466)
- arsenate (MNXM1137656; chebi:48597), HAsO4, charge -2, SMILES [H]O[As](=O)([O-])[O-]
- glutaredoxin (MNXM2524; chebi:48465)
EC numbers: 1.20.4.1 (arsenate reductase (glutathione/glutaredoxin))

The same reaction in each source database:
- KEGG R05747 (glutharedoxin:arsenate oxidoreductase): Arsenate ion + Glutaredoxin <=> Arsenite + Glutaredoxin disulfide
